Valine, leucine, and isoleucine metabolism in an organism that the file does not name
Subsystem of Published model iPP668, a genome-scale metabolic model of an organism that the file does not name. It holds 20 reactions.
The model file names no subsystems; reactions are grouped by the subsystem or pathway that their identifiers have in BiGG, VMH, KEGG or MetaCyc, so a group may be only a fragment of its pathway.

1. 2 aceto 2 hydroxybutanoate synthase  mitochondrial (ACHBSm), EC 2.2.1.6
   2obut + h + pyr -> 2ahbut + co2  (mitochondria)

2. Ketol acid reductoisomerase  2 Aceto 2 hydroxybutanoate   mitochondrial (KARA2im), EC 1.1.1.86
   2ahbut + h + nadph -> 23dhmp + nadp  (mitochondria)

3. Dihydroxy acid dehydratase  2 3 dihydroxy 3 methylpentanoate   mitochondrial (DHAD2m), EC 4.2.1.9
   23dhmp -> 3mop + h2o  (mitochondria)

4. Isoleucine transaminase  mitochondrial (ILETAm), EC 2.6.1.42
   akg + ile-L <-> 3mop + glu-L  (mitochondria)

5. Leucine transaminase  mitochondrial (LEUTAm), EC 2.6.1.42, 2.6.1.6, 2.6.1.67
   akg + leu-L <-> 4mop + glu-L  (mitochondria)

6. Acetolactate synthase  mitochondrial (ACLSm), EC 2.2.1.6
   h + 2 pyr -> alac-S + co2  (mitochondria)

7. Acetohydroxy acid isomeroreductase  mitochondrial (KARA1im), EC 1.1.1.383, 1.1.1.86
   alac-S + h + nadph -> 23dhmb + nadp  (mitochondria)

8. Dihydroxy acid dehydratase  2 3 dihydroxy 3 methylbutanoate   mitochondrial (DHAD1m), EC 4.2.1.9
   23dhmb -> 3mob + h2o  (mitochondria)

9. 2 isopropylmalate synthase  mitochondrial (IPPSm), EC 2.3.3.13
   3mob + accoa + h2o -> 3c3hmp + coa + h  (mitochondria)

10. Isoleucine transaminase (ILETA), EC 2.6.1.42
   akg + ile-L <-> 3mop + glu-L  (cytoplasm)

11. Leucine transaminase (LEUTA), EC 2.6.1.42, 2.6.1.6, 2.6.1.67
   akg + leu-L <-> 4mop + glu-L  (cytoplasm)

12. Valine transaminase (VALTA), EC 2.6.1.42, 2.6.1.6
   akg + val-L <-> 3mob + glu-L  (cytoplasm)

13. 2-isopropylmalate synthase (IPPS), EC 2.3.3.13
   3mob + accoa + h2o -> 3c3hmp + coa + h  (cytoplasm)

14. 2-isopropylmalate hydratase (IPPMIb), EC 4.2.1.33
   2ippm + h2o <-> 3c3hmp  (cytoplasm)

15. 3-isopropylmalate dehydrogenase (IPMD), EC 1.1.1.85
   3c2hmp + nad -> 3c4mop + h + nadh  (cytoplasm)

16. 2-Oxo-4-methyl-3-carboxypentanoate decarboxylation (OMCDC), EC 1.1.1.85
   3c4mop + h -> 4mop + co2  (cytoplasm)

17. 3-isopropylmalate dehydratase (IPPMIa), EC 4.2.1.33
   3c2hmp <-> 2ippm + h2o  (cytoplasm)

18. 2 oxo 4 methyl 3 carboxypentanoate decarboxylation (OMCDCm), EC 1.1.1.85
   3c4mop + h -> 4mop + co2  (mitochondria)

19. L-threonine deaminase (THRD_L), EC 4.3.1.19
   thr-L -> 2obut + nh4  (cytoplasm)

20. Valine transaminase  mitochondiral (VALTAim), EC 2.6.1.42, 2.6.1.6
   akg + val-L -> 3mob + glu-L  (mitochondria)